3prime-Hydroxy-Flavones (cpd22100) in ModelSEED biochemistry

formula C15HO3R9, charge 0; SMILES *c1c(*)c(O)c(*)c(-c2oc3c(*)c(*)c(*)c(*)c3c(=O)c2*)c1*

Synonyms: 3'-hydroxyflavones; 3'-hydroxyflavonoids; 5prime-Hydroxy-Flavones; a 3'-hydroxyflavone; a 5'-hydroxyflavone

MetaCyc 3prime-Hydroxy-Flavones, 5prime-Hydroxy-Flavones; ChEBI 27741

Formed in:
- O2 + a 3'-unsubstituted flavone + reduced [NADPH--hemoprotein reductase] <=> H2O + H+ + 3prime-Hydroxy-Flavones + oxidized [NADPH--hemoprotein reductase] (rxn49056)
Consumed in:
- S-Adenosyl-L-methionine + 3prime-Hydroxy-Flavones <=> S-Adenosyl-homocysteine + 3prime-Methoxy-Flavones (rxn23047, EC 2.1.1.42)
- S-Adenosyl-L-methionine + 3prime-Hydroxy-Flavones <=> S-Adenosyl-homocysteine + H+ + a 3'-methoxyflavone (rxn53871)